# Trim21 (tripartite motif-containing 21)

Organism: Mus musculus
Source: UbiBrowser, known E3 ligase substrates

E3 family: RING

Substrates (8):
- Usp4 (ubiquitin specific peptidase 4): PMID 22199232
- Ano1 (anoctamin 1, calcium activated chloride channel): In vitro and in vivo assays demonstrated that whereas TRIM23 ubiquitinated ANO1 leading to its stabilization, TRIM21 ubiquitinated ANO1 and induced its degradation; PMID 33957127
- Ddx41 (DEAD box helicase 41): TRIM21 is an IFN-stimulated E3 ligase that controls the activity of pattern-recognition signaling via ubiquitination of IFN-regulatory factors (IRF) and DDX41; PMID 31755557
- Nup62 (nucleoporin 62): We recently reported that the ubiquitin E3 ligase TRIM21 interacts and ubiquitylates p62 and negatively regulates the p62-Keap1-Nrf2 antioxidant pathway; PMID 34233258
- Irf8 (interferon regulatory factor 8): PMID 22199232
- Cd274 (CD274 antigen): The PD-L1 protein degradation is mediated by E3 ligase TRIM21 via ubiquitination-proteasome pathway; PMID 34130052
- Ikbkb (inhibitor of kappaB kinase beta): PMID 22199232
- Socs3 (suppressor of cytokine signaling 3): We found that SOCS3 in thymic epithelial cells (TECs) binds to the E3 ubiquitin ligase TRIM 21 and that Trim21 -/- mice showed increased thymic cellularity; PMID 33815395
